Signaling by FGFR1

Organism: Homo sapiens
Source: Reactome R-HSA-5654736; GO: fibroblast growth factor receptor signaling pathway (GO:0008543)

The 22 members of the fibroblast growth factor (FGF) family of growth factors mediate their cellular responses by binding to and activating the different isoforms encoded by the four receptor tyrosine kinases (RTKs) designated FGFR1, FGFR2, FGFR3 and FGFR4. These receptors are key regulators of several developmental processes in which cell fate and differentiation to various tissue lineages are determined. Unlike other growth factors, FGFs act in concert with heparin or heparan sulfate proteoglycan (HSPG) to activate FGFRs and to induce the pleiotropic responses that lead to the variety of cellular responses induced by this large family of growth factors. An alternative, FGF-independent, source of FGFR activation originates from the interaction with cell adhesion molecules, typically in the context of interactions on neural cell membranes and is crucial for neuronal survival and development.
Upon ligand binding, receptor dimers are formed and their intrinsic tyrosine kinase is activated causing phosphorylation of multiple tyrosine residues on the receptors. These then serve as docking sites for the recruitment of SH2 (src homology-2) or PTB (phosphotyrosine binding) domains of adaptors, docking proteins or signaling enzymes. Signaling complexes are assembled and recruited to the active receptors resulting in a cascade of phosphorylation events.
This leads to stimulation of intracellular signaling pathways that control cell proliferation, cell differentiation, cell migration, cell survival and cell shape, depending on the cell type or stage of maturation.
Evidence (PubMed): 15863030, 7917292, 19247306, 20602996, 12080084, 15863038, 16597617, 15567848

Parent pathway: Signaling by FGFR
Sub-pathways:
- FGFR1 ligand binding and activation
- Negative regulation of FGFR1 signaling
- FGFRL1 modulation of FGFR1 signaling
- Downstream signaling of activated FGFR1

Members (sub-pathways included) (52): ANOS1, BRAF, CBL, FGF1, FGF10, FGF17, FGF18, FGF2, FGF20, FGF22, FGF23, FGF3, FGF4, FGF5, FGF6, FGF8, FGF9, FGFR1, FGFRL1, FLRT1, FLRT2, FLRT3, FRS2, FRS3, GAB1, GIPC1, GRB2, HRAS, KL, KRAS, MAPK1, MAPK3, MKNK1, NRAS, PIK3CA, PIK3R1, PLCG1, PPP2CA, PPP2CB, PPP2R1A, PTPN11, RPS27A, SHC1, SOS1, SPRED1, SPRED2, SPRY2, SRC, TGFBR3, UBA52, UBB, UBC